MNXR164046: reaction in the MetaNetX namespace

Reaction: a [TusD]-L-cysteine (MNXM1089855) + a [TusA sulfur-carrier protein]-S-sulfanyl-L-cysteine (MNXM147964) = a [TusD sulfur-carrier protein]-S-sulfanyl-L-cysteine (MNXM1089856) + a [TusA]-L-cysteine (MNXM147415)
Mass and charge balanced.
Compounds:
- a [TusD]-L-cysteine (MNXM1089855; metacycM:TusD-L-cysteine), C3H5NOS*2, charge 0, SMILES [*]N[C@@H](CS)C([*])=O
- a [TusA sulfur-carrier protein]-S-sulfanyl-L-cysteine (MNXM147964; metacycM:TusA-Persulfides), C3H5NOS2*2, charge 0, SMILES [*]N[C@@H](CSS)C([*])=O
- a [TusD sulfur-carrier protein]-S-sulfanyl-L-cysteine (MNXM1089856; metacycM:TusD-Persulfides), C3H5NOS2*2, charge 0, SMILES [*]N[C@@H](CSS)C([*])=O
- a [TusA]-L-cysteine (MNXM147415; metacycM:TusA-L-cysteine), C3H5NOS*2, charge 0, SMILES [*]N[C@@H](CS)C([*])=O
EC numbers: 2.8.1

The same reaction in each source database:
- MetaCyc RXN-18709: a [TusA sulfur-carrier protein]-S-sulfanyl-L-cysteine + a [TusD]-L-cysteine => a [TusA]-L-cysteine + a [TusD sulfur-carrier protein]-S-sulfanyl-L-cysteine
